An enzyme class
Reactions measured:
- NADH + H+ + Nitrofurazone <-> NAD+ + Reduced nitrofurazone
- H+ + NADPH + Nitrofurazone <-> NADP+ + Reduced nitrofurazone
- NADH + H+ + Nitrofurantoin <-> NAD+ + Reduced nitrofurantoin
- H+ + NADPH + Nitrofurantoin <-> NADP+ + Reduced nitrofurantoin
- NADH + H+ + Nitrofuran <-> NAD+ + Reduced nitrofuran
- H+ + NADPH + Nitrofuran <-> NADP+ + Reduced nitrofuran
- NADH + H+ + 2-Nitrotoluene <-> NAD+ + H2O + 2-Nitrosotoluene
- NADH + H+ + Nitrosobenzene <-> NAD+ + N-Hydroxyarylamine
- NADH + H+ + Nitrobenzene <-> NAD+ + H2O + Nitrosobenzene
- NADH + H+ + 2-Nitrosotoluene <-> NAD+ + N-(o-Tolyl)hydroxylamine

EC 1.7.1, With NAD or NADP as acceptor (SABIO-RK enzyme)
Class: Oxidoreductases > Acting on other nitrogenous compounds as donors > With NAD or NADP as acceptor